Compound: 9,10-EOT
KEGG compound C16324
Also called: 9,10-Epoxyoctadecatrienoic acid; (9S)-(10E,12Z,15Z)-9,10-Epoxyoctadecatri-10,12,15-enoic acid; 9,10-EOTrE

## Properties
* Formula: C18H28O3
* Exact mass: 292.2038
* Mol weight: 292.41

## Reactions
* 9(S)-HPOT <=> 9,10-EOT + H2O (R07865, EC 4.2.1.92)
* 9,10-EOT <=> 10-OPDA (R07866)

## Pathways
* alpha-Linolenic acid metabolism (map00592)
* Biosynthesis of secondary metabolites (map01110)

## Classification
* Lipids > FA  Fatty acyls > FA02 Octadecanoids > FA0200 Other Octadecanoids

## Cross-references
* PubChem: 47205632
* ChEBI: 80445
* J-GLOBAL: J2.801.744H
